CRYBB3 (Homo sapiens): relations recorded in Comparative Toxicogenomics Database

CRYBB3 is affected by Arsenic [PMID 25304211]; aristolochic acid A [PMID 33212167]; bis(2-ethylhexyl) phthalate [PMID 31163220]; ethanol [PMID 11566570, 15513904]; fulvestrant [PMID 31601247]; silicon dioxide [PMID 25895662]; sodium arsenite [PMID 29301061]; tetrachloromethane [PMID 11566570]; valproic acid [PMID 29154799].